Type: protein
Organism: Homo sapiens

Curated causal relations that act on it:
SMURF1 (E3 ubiquitin-protein ligase SMURF1) acts, with unknown effect, on [this protein] by ubiquitination.
  Evidence (PMID 20804422; in vitro): Recombinant proteins were used to profile substrate ubiquitination by the Smurf1 ubiquitin ligase on a global scale using protein microarrays. T Proteins ubiquitinated on the protein microarray were confirmed as potential substrates of the Smurf1 activity using an off chip in vitro ubiquitination assay.

Regulated entity: IMPACT
Identifier: Q9P2X3
Protein name: Protein IMPACT